Compound: 3-(Acetyloxy)-9-mercaptoandrosta-3,5-diene-11,17-dione
KEGG compound C14992

[Properties]
- Formula: C21H26O4S
- Exact mass: 374.1552
- Mol weight: 374.4937

[Cross-references]
- PubChem: 17395989
- ChEBI: 79515
- NIKKAJI: J2.791.491H
